ZNF551 (Homo sapiens): relations recorded in Comparative Toxicogenomics Database
This database curates links between chemicals and genes. Its gene-to-gene pairs are inferred by rule, often only because both genes are linked to the same chemical, so the cited papers may not show a direct effect.

ZNF551 has its expression controlled by NOG [PMID 27188386].
ZNF551 is affected by (-)-epigallocatechin 3-gallate [PMID 22079256]; 17beta-estradiol [PMID 31614463]; 2,2',4,4'-Tetrabromodiphenyl ether [PMID 19095052]; 2,2',5,5'-tetrachlorobiphenyl [PMID 36804509]; 2,3,7,8-tetrachlorodibenzodioxine [PMID 22574217]; Arsenic [PMID 25304211]; Lactic Acid [PMID 30851411]; all-trans-retinoic acid [PMID 21934132, 33167477]; benzo[a]pyrene [PMID 27901495, 32234424]; calcitriol [PMID 21592394]; copper(II) sulfate [PMID 19549813]; dorsomorphin [PMID 27188386]; ethyl methanesulfonate [PMID 23649840]; iron dichloride [PMID 35984750]; leflunomide [PMID 28988120]; methyl methanesulfonate [PMID 23649840]; methylmercury chloride [PMID 28001369]; niclosamide [PMID 36318118]; phenylmercury acetate [PMID 26272509, 27188386]; potassium chromate [PMID 22079256]; temozolomide [PMID 31758290]; testosterone [PMID 21592394].